# UDP-L-Ara4N formyltransferase / UDP-GlcA C-4"-decarboxylase (Bifunctional polymyxin resistance protein ArnA, arnA, UniProt A6V1P0)

Organism: Pseudomonas paraeruginosa PA7
EC: 2.1.2.13; 1.1.1.305
Copies in the complex: 6

## Function
Bifunctional enzyme that catalyzes the oxidative decarboxylation of UDP-glucuronic acid (UDP-GlcUA) to UDP-4-keto-arabinose (UDP-Ara4O) and the addition of a formyl group to UDP-4-amino-4-deoxy-L-arabinose (UDP-L-Ara4N) to form UDP-L-4-formamido-arabinose (UDP-L-Ara4FN). The modified arabinose is attached to lipid A and is required for resistance to polymyxin and cationic antimicrobial peptides.

## Reactions catalysed
Uridine diphosphate glucuronic acid + NAD => Carbon dioxide + NADH + UDP-β-L-threo-pentapyranos-4-ulose
UDP-4-amino-4-deoxy-β-L-arabinopyranose + 10-Formyltetrahydrofolate => UDP-4-deoxy-4-formamido-β-L-arabinopyranose + Hydrogen Ion + Tetrahydrofolate
10-Formyltetrahydrofolate + 4-Amino-4-deoxy-L-arabinose => Tetrahydrofolate + UDP-4-Deoxy-4-formamido-β-L-arabinose